Regulon: T-box(Ala) regulon
Species: Bacillus licheniformis DSM 13
Database: RegPrecise 3
Biological process: Amino acid metabolism
Effector: Ala-tRNA
Regulator family: RF00230
Regulog: T-box(Ala) - Bacillales
Regulator type: RNA regulatory element
Size: 1 genes in 1 operons
Method: comparative genomics reconstruction; positions are relative to the first gene's start codon

Regulated operons:
- alaS. Element: CGTATCTCGATTGAC... at -291 (score 77.8). Genes: alaS (BLi02869): Alanyl-tRNA synthetase (EC 6.1.1.7).
